EP3 receptor
Class: G protein-coupled receptor
Family: Prostanoid receptors
Genes: human PTGER3; mouse Ptger3; rat Ptger3

Ligands:
- Endogenous: PGE1 (agonist, full agonist; pKi 9.0; rat; PMID 9537820)
- Endogenous: PGE1 (agonist, full agonist; pKi 9.0; mouse; PMID 9313928)
- Endogenous: PGE1 (agonist, full agonist; pEC50 9.3; rat; EP3α isoform; PMID 9537820)
- Endogenous: PGE2 (agonist, full agonist; pKd 8.7; human; EP3-II & -III isoforms; PMID 18632791)
- Endogenous: PGE2 (agonist, full agonist; pKi 9.0; rat; PMID 9537820)
- Endogenous: PGE2 (agonist, full agonist; pKi 9.1; mouse; PMID 9313928)
- Endogenous: PGE2 (agonist, full agonist; pKi 9.5; human; EP3-III isoform; PMID 10634944)
- Endogenous: PGE2 (agonist, full agonist; pKd 8.3-9.1; rat; EP3α isoform; PMID 9537820, 15937517, 18632791)
- Endogenous: PGE2 (agonist, full agonist; pKd 8.9; mouse; PMID 9313928)
- Endogenous: PGE2 (agonist, full agonist; pKd 8.2-9.1; human; EP3-I isoform; PMID 16604093, 22480736, 18632791)
- Endogenous: PGE2 (agonist, full agonist; pKd 7.8-8.4; rat; EP3β isoform; PMID 8076679, 15937517)
- Endogenous: PGE2 (agonist, full agonist; pEC50 9.4; rat; EP3α isoform; PMID 9537820)
- Endogenous: PGE2 (agonist, full agonist; pKd 9.0; rat; EP3γ isoform; PMID 18632791)
- Endogenous: PGD2 (agonist, full agonist; pEC50 7.9; rat; EP3α isoform; PMID 9537820)
- Endogenous: PGD2 (agonist, full agonist; pKi 6.5; mouse; PMID 9313928)
- Endogenous: PGD2 (agonist, full agonist; pKi 8.9; rat; EP3α isoform; PMID 9537820)
- Endogenous: PGD2 (agonist, full agonist; pKi 5.9; rat; PMID 9537820)
- Endogenous: PGF2α (agonist, full agonist; pKi 7.4; human; EP3-III isoform; PMID 10634944)
- Endogenous: PGF2α (agonist, full agonist; pEC50 8.4; rat; EP3α isoform; PMID 9537820)
- Endogenous: PGF2α (agonist, full agonist; pKi 6.7; rat; EP3α isoform; PMID 9537820)
- Endogenous: PGF2α (agonist, full agonist; pKi 7.1; mouse; PMID 9313928)
- Approved drug: iloprost (agonist, full agonist; pKi 6.7; human; EP3-I isoform; PMID 22480736)
- Approved drug: iloprost (agonist, full agonist; pKi 7.2; human; EP3-III isoform; PMID 10634944)
- Approved drug: iloprost (agonist, full agonist; pKi 7.3; rat; EP3α isoform; PMID 9537820)
- Approved drug: iloprost (agonist, full agonist; pEC50 9.2; rat; EP3α isoform; PMID 9537820)
- Approved drug: iloprost (agonist, full agonist; pKi 7.7; mouse; PMID 9313928)
- Approved drug: misoprostol (methyl ester) (agonist, full agonist; pKi 6.5; human; EP3-III isoform; PMID 10634944)
- Approved drug: treprostinil (agonist, full agonist; pKi 5.6; human; EP3-I isoform; PMID 22480736)
- 11-deoxy-PGE1 (agonist, full agonist; pKi 8.5; rat; PMID 9537820)
- 11-deoxy-PGE1 (agonist, partial agonist; pKi 8.8; mouse; PMID 9313928)
- 16,16-dimethyl-PGE2 (agonist, partial agonist; pKi 8.7; mouse; PMID 9313928)
- 17-phenyl-ω-trinor-PGE2 (agonist, full agonist; pKi 8.4; rat; EP3α isoform; PMID 9537820)
- 17-phenyl-ω-trinor-PGE2 (agonist, full agonist; pKi 8.4; mouse; PMID 9313928)
- GR 63799 (agonist; pKi 7.1; rat; EP3α isoform; PMID 9537820)
- GR 63799 (agonist; pKi 8.3; human; EP3-III isoform; PMID 10634944)
- GR 63799 (agonist, partial agonist; pKi 8.7; mouse; PMID 9313928)
- I-BOP (agonist, full agonist; pKi 7.0; mouse; PMID 9313928)
- MB-28767 (agonist, full agonist, selective; pKi 9.9; human; EP3-III isoform; PMID 10634944)
- MB-28767 (agonist, full agonist; pEC50 9.3; rat; EP3α isoform; PMID 9537820)
- MB-28767 (agonist, full agonist; pKi 9.1; mouse; PMID 9313928)
- ONO-8713 (agonist, full agonist; pKi 8.5; rat; EP3α isoform; PMID 9537820)
- ONO-AE-248 (agonist, full agonist, selective; pEC50 5.6-6.7; human; PMID 22342278, 21323896)
- ONO-AE-248 (agonist, full agonist; pKi 7.8-8.1; mouse; EP3α isoform; PMID 10746663, 10479656)
- ONO-AE1-329 (agonist, full agonist; pKi 5.9; mouse; EP3α isoform; PMID 10746663)
- ONO-AP-324 (agonist, partial agonist; pKi 8.0; mouse; EP3α isoform; PMID 9863659)
- SC46275 (agonist, full agonist, selective; pEC50 10.4; guinea pig; PMID 8140121)
- SC46275 (agonist, full agonist; pIC50 11.0; dog; PMID 7562572)
- SC46275 (agonist, full agonist; pEC50 8.7; rat; PMID 16737803)
- STA2 (agonist, full agonist; pKi 7.6; mouse; PMID 9313928)
- U46619 (agonist, full agonist; pKi 4.8; rat; EP3α isoform; PMID 9537820)
- U46619 (agonist, full agonist; pEC50 6.8; rat; EP3α isoform; PMID 9537820)
- U46619 (agonist, full agonist; pKi 4.9; human; PMID 10634944)
- [3H]PGE2 (agonist, full agonist; pKd 8.2-9.5; human; PMID 16604093, 10634944)
- [3H]PGE2 (agonist, full agonist; pKd 9.1; rat; PMID 9537820)
- beraprost (agonist; pKi 6.2; human; PMID 17545310)
- butaprost (free acid form) (agonist, full agonist; pKi 4.9; rat; EP3α isoform; PMID 9537820)
- butaprost (free acid form) (agonist, full agonist; pKi 5.8; human; EP3-III isoform; PMID 10634944)
- carbacyclin (agonist, full agonist; pKi 7.5; mouse; PMID 9313928)
- carbacyclin (agonist, full agonist; pKi 7.8; human; EP3-III isoform; PMID 10634944)
- cicaprost (agonist, full agonist; pKi 6.8; mouse; PMID 9313928)
- cicaprost (agonist, full agonist; pKi 6.6; human; EP3-III isoform; PMID 10634944)
- cloprostenol (agonist, full agonist; pKi 8.4; human; EP3-III isoform; PMID 10634944)
- cloprostenol (agonist, full agonist; pEC50 6.7; human; PMID 9694973)
- enprostil (agonist, full agonist; pEC50 8.4; human; PMID 9694973)
- enprostil (agonist, full agonist; pKi 7.1; rat; EP3α isoform; PMID 9537820)
- enprostil (agonist, full agonist; pKi 7.9; human; EP3-III isoform; PMID 10634944)
- fluprostenol (agonist, full agonist; pKi 6.2; human; EP3-III isoform; PMID 10634944)
- isocarbacyclin (agonist, full agonist; pKi 7.5; mouse; PMID 9313928)
- misoprostol (free acid form) (agonist, full agonist; pKi 8.1; human; EP3-III isoform; PMID 10634944)
- ralinepag (agonist; pKi 6.8; human; PMID 28072531)
- rivenprost (agonist, partial agonist; pKi 7.2; mouse; PMID 11917107)
- sulprostone (agonist, full agonist, selective; pKi 9.5; human; EP3-III isoform; PMID 10634944)
- sulprostone (agonist, full agonist; pKi 9.2; rat; PMID 9537820)
- sulprostone (agonist, full agonist; pEC50 8.8; human; PMID 9694973)
- sulprostone (agonist, full agonist; pKi 9.2; mouse; PMID 9313928)
- sulprostone (agonist, full agonist; pEC50 9.4; rat; PMID 9537820)
- AH6809 (antagonist; pKi 5.8; human; EP3-III isoform; PMID 10634944)
- DG-041 (antagonist; pKi 9.9; human; EP3-II isoform; PMID 18632791)
- DG-041 (antagonist; pKi 9.5; human; EP3-III isoform; PMID 18632791)
- DG-041 (antagonist; pKi 10.1; human; EP3-I isoform; PMID 18632791)
- DG-041 (antagonist, selective; pKi 8.4; human; PMID 19486006)
- L-798,106 (antagonist, selective; pKi 7.8-9.7; human; EP3-III isoform; PMID 11504634, 18632791, 19486006)
- L-826266 (antagonist; pKi 8.0-9.1; human; PMID 18287210, 20973775)
- L-826266 (antagonist, selective; pKi 9.1; human; EP3-III isoform (pKi=8.04 in the presence of HSA); PMID 11504634)
- L-826266 (antagonist; pKB 8.4; human; PMID 18287210)
- ONO-8711 (antagonist; pKi 7.2; mouse; PMID 10840160)
- ONO-8713 (antagonist; pKi 5.0; mouse; PMID 10840160)
- ONO-AE2-227 (antagonist; pKi 7.7; mouse; PMID 11782353)
- ONO-AE2-227 (antagonist; pIC50 6.8; mouse; PMID 11782353)
- ONO-AE3-208 (antagonist; pKi 7.5; mouse; PMID 11927615)
- ONO-AE3-240 (antagonist, selective; pIC50 8.8; mouse; PMID 12538661)
- ONO-AE3-240 (antagonist; pKi 9.6; mouse; PMID 12538661)
- ONO-AE5-599 (antagonist; pIC50 9.7; mouse; PMID 17512019)
- SC-51322 (antagonist; pKi 6.2; human; EP3-III isoform; PMID 10634944)

Rank order of potency: PGE2, PGE1 > PGF2α, PGI2 > PGD2, thromboxane A2 (Human)
Rank order of potency: PGE2, PGE1 > PGF2α, PGI2 > PGD2, thromboxane A2 (Mouse)
Rank order of potency: PGE2, PGE1 > PGF2α, PGI2 > PGD2, thromboxane A2 (None)
Rank order of potency: PGE2, PGE1 > PGF2α, PGI2 > PGD2, thromboxane A2 (Rat)